ST6GALNAC3
Organism: Homo sapiens
Identifier: Q8NDV1
Protein name: Alpha-N-acetylgalactosaminide alpha-2,6-sialyltransferase 3

Regulation collected from pathway and interaction resources:
FOXP3 (Forkhead box protein P3) regulates transcription of ST6GALNAC3 [HTRIdb; PMID 20554955]
SP1 (Transcription factor Sp1) induces transcription of ST6GALNAC3 [ExTRI, NTNU.Curated; PMID 10731711]

Intercellular roles and location: intracellular, transmembrane